Pathway figure: Loss-of-function of Beta-catenin bar-1 slows development and activates the Wnt pathway in Caenorhabditis elegans
Paper: Loss-of-function of β-catenin bar-1 slows development and activates the Wnt pathway in Caenorhabditis elegans. M. Leontien van der Bent, et al. Sci Rep. 2014;4:4926. PMC4019968, F5
Text mining of the figure suggests these Caenorhabditis elegans genes: bar-1, daf-16, pqm-1, daf-2

Caption: This model incorporates the findings in this paper (grey) with what is known about the Wnt-pathway regarding to BAR-1 (black) and findings reported about DAF-16 and PQM-1 (red). It is proposed that (transcriptional) activity of the β-catenin bar-1 results in a feedback loop, de-activating the Wnt-pathway. Furthermore BAR-1 activity is needed for a correct developmental program, where bar-1lof shows indications of a DAF-16-mediated stress response. The exact level of interaction between BAR-1 and the insulin pathway remains to be elucidated.
